An enzyme

Reaction
  2-deoxy-D-glucose 6-phosphate + H2O = 2-deoxy-D-glucose + phosphate

Reactions in KEGG
  D-Fructose 1-phosphate + H2O <=> D-Fructose + Orthophosphate (R08548)
  2-Deoxy-D-glucose 6-phosphate + H2O <=> 2-Deoxy-D-glucose + Orthophosphate (R02587)

Substrates
  2-deoxy-D-glucose 6-phosphate; H2O

Products
  2-deoxy-D-glucose; phosphate

This enzyme is 2-deoxyglucose-6-phosphatase.
EC 3.1.3.68
Class: Hydrolases > Acting on ester bonds > Phosphoric-monoester hydrolases
Systematic name: 2-deoxy-D-glucose-6-phosphate phosphohydrolase
Also called: 2-deoxyglucose-6-phosphate phosphatase

Comment
  Also active towards fructose 1-phosphate

Orthologs
  mannitol-1-/sugar-/sorbitol-6-/2-deoxyglucose-6-phosphatase (hxpB, K24204): E. coli hxpB
  2-deoxyglucose-6-phosphatase (K01111): budding yeast DOG2, DOG1

History
  EC 3.1.3.68 created 1999

References
  Johnston M et al. Complete nucleotide sequence of Saccharomyces cerevisiae chromosome VIII. Science 265:2077-82 (1994) PMID:8091229
  Randez-Gil F et al. DOGR1 and DOGR2: two genes from Saccharomyces cerevisiae that confer 2-deoxyglucose resistance when overexpressed. Yeast 11:1233-40 (1995) PMID:8553694
